ZNF24 (zinc finger protein 24)
Homo sapiens, TRRUST v2

Content: regulatory links found by sentence-based text mining and checked by hand

Activated targets (2):
- CCND1 (cyclin D1): PMID 22213192
- CTNNB1 (catenin beta 1): PMID 24224020

Repressed targets (2):
- PDGFRB (platelet derived growth factor receptor beta): PMID 20510677
- VEGFA (vascular endothelial growth factor A): PMID 20510677, 23212515

Targets, direction not stated (1):
- MSLN (mesothelin): PMID 23025254
